(R)-pantothenate biosynthesis in Francisella tularensis subsp. tularensis (strain SCHU S4 / Schu 4)

Class: Cofactor biosynthesis

Sub-pathway: (R)-pantoate from 3-methyl-2-oxobutanoate
Step 1 of 2: 3-methyl-2-oxobutanoate hydroxymethyltransferase, gene panB (FTT_1389), UniProt Q5NF58, EC 2.1.2.11
  (6R)-5,10-methylene-5,6,7,8-tetrahydrofolate + 3-methyl-2-oxobutanoate + H2O = 2-dehydropantoate + (6S)-5,6,7,8-tetrahydrofolate [RHEA:11824]
  Cofactors: Mg(2+)
  Location: Cytoplasm
  Function: Catalyzes the reversible reaction in which hydroxymethyl group from 5,10-methylenetetrahydrofolate is transferred onto alpha-ketoisovalerate to form ketopantoate.
  Evidence for the pathway: by sequence model

Sub-pathway: beta-alanine from L-aspartate
Step 1 of 1: Aspartate 1-decarboxylase, gene panD (FTT_1391), UniProt Q5NF56, EC 4.1.1.11
  L-aspartate + H(+) = beta-alanine + CO2 [RHEA:19497]
  Cofactors: pyruvate
  Location: Cytoplasm
  Evidence for the pathway: by sequence model

Sub-pathway: (R)-pantothenate from (R)-pantoate and beta-alanine
Step 1 of 1: Pantothenate synthetase, gene panC (FTT_1390), UniProt Q5NF57, EC 6.3.2.1
  (R)-pantoate + beta-alanine + ATP = (R)-pantothenate + AMP + diphosphate + H(+) [RHEA:10912]
  Location: Cytoplasm
  Evidence for the pathway: by sequence model
